General Apoptosis leads to Neurodegeneration
Key event relationship 1733, AOP-Wiki
Upstream event: General Apoptosis
Downstream event: Neurodegeneration

Part of:
- CYP2E1 activation and formation of protein adducts leading to neurodegeneration (AOP 260)

Description:
Neurodegeneration is the loss of neuron cells in the brain. Apoptosis is a form of cell death that can cause neurodegeneration. Neurodegeneration is linked with diseases such as Alzheimer.

Weight of evidence:
Apoptosis is a form of cell death, where neurodegeneration is the loss of neuron cells in the brain.

Uncertainties and inconsistencies:
More AOPs should be developed to link other forms of cell death with neurodegeneration.

References:
Uttara, B., Singh, A. V, Zamboni, P. & Mahajan, R. T. Oxidative stress and neurodegenerative diseases: a review of upstream and downstream antioxidant therapeutic options. Curr. Neuropharmacol. 7, 65–74 (2009).
Obulesu, M. & Lakshmi, M. J. Apoptosis in Alzheimer’s Disease: An Understanding of the Physiology, Pathology and Therapeutic Avenues. Neurochemical Research 39, 2301–2312 (2014).